Organism: Homo sapiens
Source: CollecTRI2
Regulator class: DNA-binding transcription factor
Content: signed links from curated resources and from text mining of abstracts (ExTRI2); counts in brackets are statements of an increase or a decrease

Activated targets (29):
- VIM (vimentin): ExTRI2 (2 up, 0 down); PMID 31528218, 28824453, 35316872
- TDO2 (tryptophan 2,3-dioxygenase): ExTRI2; PMID 29676849
- FAS (Fas cell surface death receptor): ExTRI2; PMID 20206613
- TP53 (tumor protein p53): ExTRI2; PMID 29353980
- ABCC3 (ATP binding cassette subfamily C member 3): ExTRI2; PMID 36381312
- ERBB3 (erb-b2 receptor tyrosine kinase 3): ExTRI2; PMID 32587398
- MTFR2 (mitochondrial fission regulator 2): ExTRI2 (2 up, 0 down); PMID 34523692
- EGFR (epidermal growth factor receptor): ExTRI2 (2 up, 0 down); PMID 38063205
- IL6 (interleukin 6): ExTRI2 (2 up, 0 down); PMID 31552684, 34983296
- VASP (vasodilator stimulated phosphoprotein): ExTRI2 (3 up, 0 down); PMID 32206125
- VEGFA (vascular endothelial growth factor A): ExTRI2 (3 up, 0 down); PMID 30429891
- IL2RA (interleukin 2 receptor subunit alpha): ExTRI2; PMID 8245437
- PDCD1LG2 (programmed cell death 1 ligand 2): ExTRI2; PMID 29676849
- RPS15A (ribosomal protein S15a): ExTRI2; PMID 38063205
- PDPK1 (3-phosphoinositide dependent protein kinase 1): ExTRI2 (3 up, 0 down); PMID 32206125
- ADAM17 (ADAM metallopeptidase domain 17): ExTRI2 (2 up, 0 down); PMID 38063205
- PECAM1 (platelet and endothelial cell adhesion molecule 1): ExTRI2; PMID 30429891
- EGF (epidermal growth factor): ExTRI2; PMID 31552684
- TGFB1 (transforming growth factor beta 1): ExTRI2 (2 up, 0 down); PMID 31552684, 35316872
- CCL2 (C-C motif chemokine ligand 2): ExTRI2 (2 up, 1 down); PMID 35316872, 29676849
- LAMB2 (laminin subunit beta 2): GOA, SIGNOR (3 up, 0 down); PMID 10835276
- TNF (tumor necrosis factor): ExTRI2; PMID 31552684
- JUN (Jun proto-oncogene, AP-1 transcription factor subunit): ExTRI2; PMID 29353980
- SNAI2 (snail family transcriptional repressor 2): ExTRI2 (2 up, 0 down); PMID 32897245, 35201457
- CTNNB1 (catenin beta 1): ExTRI2 (2 up, 0 down); PMID 36381312, 34320348
- FZD3 (frizzled class receptor 3): ExTRI2; PMID 34320348
- SNAI1 (snail family transcriptional repressor 1): ExTRI2; PMID 31528218
- TGFB2 (transforming growth factor beta 2): ExTRI2; PMID 29676849
- CDH2 (cadherin 2): ExTRI2; PMID 31528218

Repressed targets (18):
- HOXB8 (homeobox B8): TRRUST; PMID 18534812
- CDKN1A (cyclin dependent kinase inhibitor 1A): ExTRI2 (0 up, 3 down); PMID 36264773
- PPARA (peroxisome proliferator activated receptor alpha): ExTRI2; PMID 33369800
- CCNB1 (cyclin B1): ExTRI2; PMID 33722666
- PRDM16 (PR/SET domain 16): ExTRI2 (0 up, 2 down); PMID 28186086, 33369800
- BGLAP (bone gamma-carboxyglutamate protein): ExTRI2; PMID 28605223
- PPARGC1A (PPARG coactivator 1 alpha): ExTRI2; PMID 33369800
- PIAS3 (protein inhibitor of activated STAT 3): ExTRI2; PMID 33722666
- RUNX2 (RUNX family transcription factor 2): ExTRI2; PMID 28605223
- CXCL11 (C-X-C motif chemokine ligand 11): ExTRI2; PMID 35316872
- CD28 (CD28 molecule): ExTRI2; PMID 8245437
- UCP1 (uncoupling protein 1): ExTRI2; PMID 33369800
- CASP3 (caspase 3): ExTRI2; PMID 29403292, 28474998
- PTPRC (protein tyrosine phosphatase receptor type C): ExTRI2; PMID 8245437
- NOS2 (nitric oxide synthase 2): ExTRI2; PMID 35316872
- CDK1 (cyclin dependent kinase 1): ExTRI2; PMID 33722666
- CDH1 (cadherin 1): ExTRI2; PMID 28474998, 31528218, 28824453
- CCL5 (C-C motif chemokine ligand 5): ExTRI2; PMID 35316872

Targets with no sign in the literature, given a positive sign by the database's default rules (17):
- AKT1 (AKT serine/threonine kinase 1): ExTRI2; PMID 34113572
- ATM (ATM serine/threonine kinase): ExTRI2; PMID 29753747
- BAX (BCL2 associated X, apoptosis regulator): ExTRI2; PMID 28474998
- BCL2 (BCL2 apoptosis regulator): ExTRI2; PMID 28474998
- CCND1 (cyclin D1): ExTRI2; PMID 32356314
- CDK2 (cyclin dependent kinase 2): ExTRI2; PMID 36264773
- CST1 (cystatin SN): ExTRI2; PMID 31115563
- LMNB2 (lamin B2): ExTRI2; PMID 20693533
- MAPK1 (mitogen-activated protein kinase 1): ExTRI2; PMID 34113572
- MLANA (melan-A): ExTRI2; PMID 9075767
- MMP2 (matrix metallopeptidase 2): ExTRI2; PMID 28474998
- MMP9 (matrix metallopeptidase 9): ExTRI2; PMID 28474998
- MYC (MYC proto-oncogene, bHLH transcription factor): ExTRI2; PMID 36264773
- MYH14 (myosin heavy chain 14): ExTRI2; PMID 16918501
- RELA (RELA proto-oncogene, NF-kB subunit): ExTRI2; PMID 34113572, 31552684
- SNCA (synuclein alpha): ExTRI2; PMID 33760394
- VCAM1 (vascular cell adhesion molecule 1): ExTRI2; PMID 28824453

Regulator: HOXC10 (homeobox C10)
